Source: MetaCyc pathway diagram

Processes:
1. an oxidized hydrogenase 3 + formate => a reduced hydrogenase 3 + CO2
   catalysed by: FdhF [outer membrane-bounded periplasmic space]
2. H+ + a reduced hydrogenase 3 => an oxidized hydrogenase 3 + H2
   catalysed by: hydrogenase 3 (HycB, HycF, HycG, HycE, HycC, HycD)

This is the pathway hydrogen production V

Identifier: PWY-6772
